Text mining of the figure suggests these Homo sapiens genes: DYNC1H1, CHP1, PHB2, CYBB, IL9, RPSA, MAPK1, PSMD7, TP63, ARHGEF2, RABEPK, LANCL1, EBNA1BP2, BRMS1L, ARMH1, H3P28, ING1, PLEK, CLEC11A, AKAP13, NSFL1C, H3P37, CD33, STXBP1, ANGPT2, VPS51, AGTR1, CRK, MAPK14, AIMP2, GRAP2, AHSA1, POLDIP2, MAPK11, MAPK12, MAPK13, NOX4, MAPK3, MAPK8, MAPK9, MAPK10, EPHB2

Caption: Schematic diagram of the effect of Val combined with MSCs on DOX-induced apoptosis in H9c2 cardiomyocytes.
Paper: MSCs enhances the protective effects of valsartan on attenuating the doxorubicin-induced myocardial injury via AngII/NOX/ROS/MAPK signaling pathway. Dong Cheng, et al. Aging (Albany NY). 2021 Sep 30;13(18):22556-22570. PMC8507274, F7
Pathway figure: MSCs enhances the protective effects of valsartan on attenuating the doxorubicin-induced myocardial injury via AngII/NOX/ROS/MAPK signaling pathway
